Pathway figure: Graph representation of the ornithine biosynthetic pathway
Paper: The metabolic world of Escherichia coli is not small. Masanori Arita. Proc Natl Acad Sci U S A. 2004 Feb 10;101(6):1543-1547. PMC341771, F3

Caption: Graph representation of the ornithine biosynthetic pathway. In ornithine biosynthesis, l-ornithine (l-Orn) is synthesized from l-glutamate (l-Glu) through five reactions. Red arrows indicate the transfer of the carbon skeleton of l-glutamate, blue arrows indicate the transfer of acetyl moiety, and green arrows indicate the transfer of a nitrogen atom from l-glutamate. (Left) In the traditional metabolic map, multiple substrates and products are involved in each reaction, and their structural relationships are implicit. (Right) In our graph representation, physically related metabolites are linked with atomic mappings (red and blue arrows), and each reaction corresponds to a set of mappings (orange links). Note that the mapping between l-glutamate and N-acetyl l-glutamate (N-Ace l-Glu) is shared by two reactions (EC 2.3.1.1 and EC 2.3.1.35). The mapping between l-ornithine and N-acetyl l-ornithine (N-Ace l-Orn) is also shared. p, Phosphate; sa, semialdehyde.
